Alanine biosynthesis
Source: PANTHER, through Pathway Commons. Organism: Homo sapiens.
Genes (2): BCAT1, BCAT2
Small molecules (6): 2-oxoglutarate(2-); 3-methyl-2-oxobutanoate; D-alanine; L-alanine; L-valine; pyruvate
The pairs below are inferred automatically from reactions and complexes. Any citations are for those, not for the pair itself.

Relations between its molecules:
- 3-methyl-2-oxobutanoate is consumed under control of BCAT1, BCAT2 [PMID 6933702, 9165094].
- 3-methyl-2-oxobutanoate is used to produce L-valine [PMID 6933702, 9165094]; 2-oxoglutarate(2-) [PMID 6933702, 9165094, 11264579, 12269802].
- pyruvate is used to produce 3-methyl-2-oxobutanoate; L-alanine [PMID 454616, 1296212, 2088925, 3003500, 4762917, 4797019 and 10 more].
- L-valine is used to produce 3-methyl-2-oxobutanoate [PMID 6933702, 9165094]; L-alanine.
- L-alanine is used to produce D-alanine.
- Each of BCAT1, BCAT2 controls production of 2-oxoglutarate(2-), L-valine [PMID 6933702, 9165094].
- pyruvate reacts with L-valine.